Candidate Homo sapiens genes, from OCR of the figure and alias matching: AIM2, TRIM11, NLRC4, IL1B, AFA

Caption: Activation of inflammasomes. Different inflammasome sensors sense different ligands, canonical inflammasome activation occurs through the response to PAMP/DAMP/HAMP. Upon initiation and activation, the inflammasome complex assembles, inducing caspase-1 self-cleavage and activation, and cleaves GSDMD to release the N-terminal domain and induce pyroptosis. Activated caspase-1 promotes cleavage of pro-IL-1β and pro-IL-18 to activate IL-1β and IL-18, which are released through the GSDMD pore. Inhibitors that target inflammasomes are also depicted in the Figure. “ASC+/-”means this activation pathway is independent of ASC; PAMP, pathogen-associated molecular patterns; DAMP, damage-associated molecular patterns; HAMP, homeostasis-altering molecular processes; GSDMD, gasdermin D.
Paper: Inflammasome and Its Therapeutic Targeting in Rheumatoid Arthritis. Qi Jiang, et al. Front Immunol. 2021;12:816839. PMC8794704, F2
Pathway figure: Inflammasome and Its Therapeutic Targeting in Rheumatoid Arthritis
